oviedomycin (cpd23653) in ModelSEED biochemistry

formula C19H7O7, charge -3, mass 350.0; SMILES Cc1c([O-])c(=O)c2c(cc([O-])c3c(=O)c4c([O-])cccc4c(=O)c32)c1=O; InChIKey LRVJUCBWMNTDLP-UHFFFAOYSA-K

MetaCyc CPD-12942

Formed in:
- H2O [inside] + ATP [inside] + oviedomycin [inside] => ADP [inside] + Phosphate [inside] + H+ [inside] + oviedomycin [outside] (rxn18719, EC 3.6.3.44)